Pathway figure: Comparison of the D
Paper: Worms and Flies as Genetically Tractable Animal Models To Study Host-Pathogen Interactions . Eleftherios Mylonakis, et al. Infect Immun. 2005 Jul;73(7):3833-3841. PMC1168613, F1
Automatic matches of the figure's words to Homo sapiens gene names (unchecked): MYD88, FADD, REL

Caption: Comparison of the D. melanogaster innate immunity pathway with homolog pathways in C. elegans and mammals. In mammals and D. melanogaster, Toll-like receptors are crucial in the recognition of microbial pathogens prior to the elicitation of innate immune responses. The C. elegans Tol-1 receptor is apparently not involved in this process. The intracellular TIR domain of Toll interacts with a similar domain contained in the MyD88 conserved protein. In mammals, this leads to the activation of both MAPKs and NF-κB that ultimately activates the innate immune system. Similarly, Toll activation triggers innate immunity in D. melanogaster through the activation of the NF-κB-like transcription factors Dorsal and DIF. Upon the recognition of microbial pathogens, a C. elegans receptor(s) yet to be identified activates innate immunity through a Tir-1/MAPK signaling pathway. As in mammals, C. elegans defense responses involve the activation of microbial killing pathways and apoptotic pathways. Although caspases are required for the activation of innate immunity in D. melanogaster, an apoptotic defense response has not yet been reported.
